MNXR202495: reaction in the MetaNetX namespace

Reaction: sulfoacetate + ATP + CoA = ADP + sulfoacetyl-CoA + phosphate
Mass and charge balanced.

The same reaction in each source database:
- Rhea 76683: sulfoacetate + ATP + CoA = sulfoacetyl-CoA + ADP + phosphate
